Pathway figure: Action of Targeted Therapies in Metastatic Renal Cell Carcinoma
Paper: Evolving Treatment Paradigm in Metastatic Renal Cell Carcinoma. David M. Gill, et al. Am Soc Clin Oncol Educ Book. ;37:319-329. PMC6855178, F1
Candidate Homo sapiens genes, from OCR of the figure and alias matching: GAS6, HGF, RET, AXL, VHL, MTOR
Candidate Mus musculus genes, from OCR of the figure and alias matching: Gas6, Hgf, Ret, Axl, ras, Vhl, Mtor

Caption: Ligand binding of RTKs leads to many downstream effects. Proangiogenic RTKs (VEGFR, PDGFR, and FGFR) are labeled in blue, whereas growth factor ligand binding to RTKs is colored orange. Simplified mechanisms of the MAPK pathway (left) and mTOR pathway (right) are labeled in the tumor cell. Activation of HIF-α occurs in states of hypoxia and through lack of inhibition from a nonfunctional VHL gene. It leads to synthesis of VEGF, PDGF, and FGF. This can lead to MAPK activation in endothelial cells, depicted on the left side of the diagram. Through FKBP is the site of action of mTOR inhibitors everolimus and temsirolimus and is labeled in orange. Bevacizumab is a monoclonal antibody directed against VEGF. TKIs include sorafenib, sunitinib, axitinib, pazopanib, cabozantinib, and Ienvatinib. The aforementioned TKIs inhibit multiple RTKs. RTKs of importance are inhibited by the following TKIs: axitinib (VEGFR, PDGFR, c-KIT), sunitinib (VEGFR, PDGFR, RET, c-KIT), sorafenib (VEGFR, PDGFR, RET, c-KIT, Raf kinases), pazopanib (VEGFR, PDGFR, FGFR, c-KIT, RET), Ienvatinib (VEGFR, PDGFR, FGFR, c-KIT, RET), and cabozantinib (VEGFR, c-MET, AXL, c-KIT, RET).Abbreviations: ERK, extracellular signal-regulated kinase; FGF, fibroblast growth factor; FGFR, fibroblast growth factor receptor; FKBP, FK506-binding protein; GAS6, growth arrest-specific 6; HGF, hepatocyte growth factor; MAPK, mitogen-activated protein kinase; MEK, mitogen-activated protein kinase kinase; PDGF, platelet-derived growth factor; PDGFR, platelet-derived growth factor receptor; PI3K, phosphatidylinositol-3 kinase; RTK, receptor tyrosine kinase; SCF, stem cell factor; TKI, tyrosine kinase inhibitor; VEGFR, VEGF receptor; VHL, von Hippel–Lindau.
